Pathway figure: HZCO to activate PANoptosis and enhance immunotherapy
Paper: Bimetallic peroxide nanoparticles induce PANoptosis by disrupting ion homeostasis for enhanced immunotherapy. Guanghui Hou, et al. Sci Adv. 2024 Nov 08;10(45). PMC11546811, F1
Possible Homo sapiens genes, matched automatically to the figure's text: PDCD1, RPL17, ADHFE1, CD274, LDHA, LDHB, LDHC, IL1A, IL1B, ATP8A2, HMGB1

Caption: The bioactive nanoparticles HZCO activate the apoptotic signaling pathway while concurrently disrupting zinc homeostasis within tumor cells. This disruption sets off a domino effect of cellular death processes, culminating in PANoptosis. HZCO-induced PANoptosis not only eliminates tumor cells with high efficiency but also alters the immune profile of cold tumors, effectively converting them into hot tumors. This alteration increases the tumors’ susceptibility to immune detection and attack. Consequently, when HZCO is combined with PD-1 therapy, it markedly impedes the progression of primary tumors and produces a considerable abscopal effect
